Organism: Escherichia coli K-12 MG1655
Source: CoryneRegNet 7

Activated targets (3):
Operon starting at b0304
  - rclB (b0303), hypochlorite stress response protein RclB: experimental (RegulonDB)
  - rclA (b0304), cupric reductase RclA: experimental (RegulonDB)
  - rclC (b0301), DUF417 domain-containing inner membrane protein RclC: experimental (RegulonDB)

Regulon: rclR regulon
Regulator gene: b0305, DNA-binding transcriptional activator RclR
